Organism: Bacillus amyloliquefaciens (Bacillus velezensis)

Sub-pathway: 2-hydroxy-3-oxobutyl phosphate from D-ribulose 5-phosphate
Step 1 of 1: Riboflavin biosynthesis protein RibBA, gene ribBA, UniProt P51695, EC 4.1.99.12, 3.5.4.25
  D-ribulose 5-phosphate = (2S)-2-hydroxy-3-oxobutyl phosphate + formate + H(+) [RHEA:18457]
  GTP + 4 H2O = 2,5-diamino-6-hydroxy-4-(5-phosphoribosylamino)-pyrimidine + formate + 2 phosphate + 3 H(+) [RHEA:23704]
  Cofactors: Mg(2+), Mn(2+), Zn(2+)
  Evidence for the pathway: by sequence model

Sub-pathway: 5-amino-6-(D-ribitylamino)uracil from GTP
Step 1 of 4: Riboflavin biosynthesis protein RibBA, gene ribBA, UniProt P51695, EC 4.1.99.12, 3.5.4.25
  D-ribulose 5-phosphate = (2S)-2-hydroxy-3-oxobutyl phosphate + formate + H(+) [RHEA:18457]
  GTP + 4 H2O = 2,5-diamino-6-hydroxy-4-(5-phosphoribosylamino)-pyrimidine + formate + 2 phosphate + 3 H(+) [RHEA:23704]
  Cofactors: Mg(2+), Mn(2+), Zn(2+)
  Evidence for the pathway: by sequence model
Step 2 of 4: Riboflavin biosynthesis protein RibD, gene ribD, UniProt P70814, EC 3.5.4.26, 1.1.1.193
  2,5-diamino-6-hydroxy-4-(5-phosphoribosylamino)-pyrimidine + H2O + H(+) = 5-amino-6-(5-phospho-D-ribosylamino)uracil + NH4(+) [RHEA:21868]
  5-amino-6-(5-phospho-D-ribitylamino)uracil + NADP(+) = 5-amino-6-(5-phospho-D-ribosylamino)uracil + NADPH + H(+) [RHEA:17845]
  Cofactors: Zn(2+)
Step 3 of 4: Riboflavin biosynthesis protein RibD, gene ribD, UniProt P70814, EC 3.5.4.26, 1.1.1.193
  2,5-diamino-6-hydroxy-4-(5-phosphoribosylamino)-pyrimidine + H2O + H(+) = 5-amino-6-(5-phospho-D-ribosylamino)uracil + NH4(+) [RHEA:21868]
  5-amino-6-(5-phospho-D-ribitylamino)uracil + NADP(+) = 5-amino-6-(5-phospho-D-ribosylamino)uracil + NADPH + H(+) [RHEA:17845]
  Cofactors: Zn(2+)
  Function: Converts 2,5-diamino-6-(ribosylamino)-4(3h)-pyrimidinone 5'-phosphate into 5-amino-6-(ribosylamino)-2,4(1h,3h)-pyrimidinedione 5'-phosphate.

Sub-pathway: riboflavin from 2-hydroxy-3-oxobutyl phosphate and 5-amino-6-(D-ribitylamino)uracil
Step 1 of 2: 6,7-dimethyl-8-ribityllumazine synthase, gene ribH, UniProt Q44681, EC 2.5.1.78
  (2S)-2-hydroxy-3-oxobutyl phosphate + 5-amino-6-(D-ribitylamino)uracil = 6,7-dimethyl-8-(1-D-ribityl)lumazine + phosphate + 2 H2O + H(+) [RHEA:26152]
  Function: Catalyzes the formation of 6,7-dimethyl-8-ribityllumazine by condensation of 5-amino-6-(D-ribitylamino)uracil with 3,4-dihydroxy-2-butanone 4-phosphate. This is the penultimate step in the biosynthesis of riboflavin.
  Evidence for the pathway: by sequence model
Step 2 of 2: Riboflavin synthase, gene ribE, UniProt Q44680, EC 2.5.1.9
  2 6,7-dimethyl-8-(1-D-ribityl)lumazine + H(+) = 5-amino-6-(D-ribitylamino)uracil + riboflavin [RHEA:20772]
  Function: Catalyzes the dismutation of two molecules of 6,7-dimethyl-8-ribityllumazine, resulting in the formation of riboflavin and 5-amino-6-(D-ribitylamino)uracil.

Pathway: riboflavin biosynthesis (cofactor biosynthesis) in Bacillus amyloliquefaciens (Bacillus velezensis).
